# GAPDH (glyceraldehyde-3-phosphate dehydrogenase)

Organism: Homo sapiens
Source: PhosphoSitePlus regulatory sites

Modified sites with a known effect (15):
- Y42 phosphorylation: DPFIDLNyMVYMFQY | domain Gp_dh_N | function: intracellular localization | process: DNA repair, induced; apoptosis, inhibited | protein binding: PKCI (induced) | PMID 17488287; 32539222
- Y94 phosphorylation: WGDAGAEyVVESTGV | domain Gp_dh_N | function: enzymatic activity, induced | PMID 26629320
- S98 phosphorylation: GAEYVVEsTGVFTTM | domain Gp_dh_N | function: enzymatic activity, induced | PMID 26629320
- T99 phosphorylation: AEYVVEStGVFTTME | domain Gp_dh_N | function: enzymatic activity, induced | PMID 26629320
- K117 acetylation: AHLQGGAkRVIISAP | function: intracellular localization | note: nuclear translocation | PMID 20601085
- S122 phosphorylation: GAKRVIIsAPSADAP | function: activity, induced; methylation; intracellular localization | process: autophagy, induced | PMID 26626483; 30232003
- K139 ubiquitylation: VMGVNHEkYDNSLKI | function: activity, induced; molecular association, regulation | process: cell motility, induced; cell growth, induced | protein binding: TRAF2 (induced) | note: K139 ubiquitylation promotes cell proliferation and motility-migration and metastasis;  K139 is critical for its binding to TRAF2 and activation of the NF-kB pathways leading to proliferation and migration | PMID 37450367
- S151 phosphorylation: LKIISNAsCTTNCLA | function: activity, induced; molecular association, regulation | process: cell motility, induced; cell growth, induced | protein binding: TRAF2 (induced) | note: K139 ubiquitylation promotes cell proliferation and motility-migration and metastasis;  K139 is critical for its binding to TRAF2 and activation of the NF-kB pathways leading to proliferation and migration | PMID 37450367
- K227 acetylation: VIPELNGkLTGMAFR | domain Gp_dh_C | function: intracellular localization | note: nuclear translocation | PMID 20601085
- R234 methylation: KLTGMAFrVPTANVS | function: molecular association, regulation; enzymatic activity, inhibited | process: carcinogenesis, inhibited; cell growth, inhibited | other binding: Other (disrupted) | note: inhibits binding to NAD | PMID 30232003
- T237 phosphorylation: GMAFRVPtANVSVVD | domain Gp_dh_C | function: intracellular localization | process: apoptosis, inhibited | note: increases cell survival | PMID 21979951
- T246 phosphorylation: NVSVVDLtCRLEKPA | domain Gp_dh_C | function: protein conformation | process: signaling pathway regulation | note: decreased GAPDH tetramerization; GAPDH/PKCD signaling to inhibit I/R-induced mitophagy | PMID 23653351; 27129213
- R248 dimethylation: SVVDLTCrLEKPAKY | function: enzymatic activity, induced | protein binding: GAPDH (induced) | note: enhances GAPDH activity by promoting the assembly of an active tetramer, promotes glycolysis and mitochondrial respiration, PRMT3 increases the sensitivity of pancreatic cancer cells to GAPDH blockage | PMID 31324208
- K251 acetylation: DLTCRLEkPAKYDDI | domain Gp_dh_C | function: intracellular localization | note: nuclear translocation | PMID 20601085
- K254 acetylation: CRLEKPAkYDDIKKV | domain Gp_dh_C | function: enzymatic activity, induced | process: carcinogenesis, induced; cell growth, induced | PMID 24362262

Protein type: Carbohydrate Metabolism - glycolysis and gluconeogenesis; EC 1.2.1.12; Oxidoreductase
UniProt: P04406
